2-deoxy-D-ribose 1-phosphate degradation in Anaeromyxobacter sp. (strain Fw109-5)

Class: Carbohydrate degradation

Sub-pathway: D-glyceraldehyde 3-phosphate and acetaldehyde from 2-deoxy-alpha-D-ribose 1-phosphate
Step 1 of 2: Phosphopentomutase, gene deoB (Anae109_0951), UniProt A7H8W4, EC 5.4.2.7
  2-deoxy-alpha-D-ribose 1-phosphate = 2-deoxy-D-ribose 5-phosphate [RHEA:27658]
  alpha-D-ribose 1-phosphate = D-ribose 5-phosphate [RHEA:18793]
  Cofactors: Mn(2+)
  Location: Cytoplasm
  Function: Isomerase that catalyzes the conversion of deoxy-ribose 1-phosphate (dRib-1-P) and ribose 1-phosphate (Rib-1-P) to deoxy-ribose 5-phosphate (dRib-5-P) and ribose 5-phosphate (Rib-5-P), respectively.
  Evidence for the pathway: by sequence model
